A KEGG ortholog group

This ortholog is small acid-soluble spore protein L (minor).
KEGG ortholog K06429
Symbol: sspL

Genes in model organisms
  Bacillus subtilis subsp. subtilis 168: sspL
